Citric Acid Cycle in Escherichia coli
Subsystem of Feist2007_EcMetabol_flux2 (BioModels MODEL3023641273), a genome-scale metabolic model of Escherichia coli. It holds 13 reactions and 22 genes.

- 2 Demethylmenaquinol 8 + Fumarate -> 2 Demethylmenaquinone 8 + Succinate in the cytosol. fumarate reductase (EC 1.3.99.1), encoded by frdD [b4151] and frdC [b4152] and frdB [b4153] and frdA [b4154]. Closed in the default model.
- ATP + CoA + Succinate <-> ADP + Phosphate + Succinyl CoA in the cytosol. succinyl CoA synthetase ADP forming (EC 6.2.1.5), encoded by sucC [b0728] and sucD [b0729].
- Fumarate + H2O <-> L Malate in the cytosol. fumarase (EC 4.2.1.2), encoded by fumA [b1612] or fumB [b4122] or fumC [b1611].
- L Malate + NAD+ <-> H + Nicotinamide adenine dinucleotide reduced + Oxaloacetate in the cytosol. malate dehydrogenase (EC 1.1.1.37), encoded by mdh [b3236].
- Acetyl CoA + H2O + Oxaloacetate -> Citrate + CoA + H in the cytosol. citrate synthase (EC 2.3.3.1, 2.3.3.16, 2.3.3.3), encoded by gltA [b0720].
- Citrate <-> cis Aconitate + H2O in the cytosol. aconitase half reaction A Citrate hydro lyase (EC 4.2.1.3), encoded by acnB [b0118] or acnA [b1276].
- cis Aconitate + H2O <-> Isocitrate in the cytosol. aconitase half reaction B Isocitrate hydro lyase (EC 4.2.1.3), encoded by acnB [b0118] or acnA [b1276].
- Isocitrate + NADP+ <-> 2 Oxoglutarate + CO2 + Nicotinamide adenine dinucleotide phosphate reduced in the cytosol. isocitrate dehydrogenase NADP (EC 1.1.1.42), encoded by icd [b1136].
- 2 Oxoglutarate + CoA + NAD+ -> CO2 + Nicotinamide adenine dinucleotide reduced + Succinyl CoA in the cytosol. 2 Oxogluterate dehydrogenase (EC 1.2.1.52, 1.2.4.2, 1.8.1.4), encoded by lpd [b0116] and sucA [b0726] and sucB [b0727].
- Citrate -> Acetate + Oxaloacetate in the cytosol. Citrate lyase (EC 4.1.3.6), encoded by (citF [b0615] and citE [b0616] and citD [b0617]) and citX [b0614].
- L Malate + Ubiquinone 8 -> Oxaloacetate + Ubiquinol 8 in the cytosol. Malate dehydrogenase ubiquinone 8 as acceptor (EC 1.1.99.16), encoded by mqo [b2210].
- L Malate + Menaquinone 8 -> Menaquinol 8 + Oxaloacetate in the cytosol. Malate dehydrogenase menaquinone 8 as acceptor (EC 1.1.99.16), encoded by mqo [b2210].
- Fumarate + Menaquinol 8 -> Menaquinone 8 + Succinate in the cytosol. fumarate reductase (EC 1.3.99.1), encoded by frdD [b4151] and frdC [b4152] and frdB [b4153] and frdA [b4154]. Closed in the default model.